Digoxin
Mus musculus, Comparative Toxicogenomics Database, MeSH D004077

Digoxin results in decreased activity of protein:
- Rorc (PMID 21441909)

Interactions in context:
- ABCB1A protein affects the uptake of Digoxin (PMID 10562306)
- ABCB1B protein affects the uptake of Digoxin (PMID 10562306)
- Digoxin inhibits the reaction [Ethinyl Estradiol results in increased secretion of ALPL protein] (PMID 36329302)
- Digoxin inhibits the reaction [Ethinyl Estradiol results in increased expression of CXCL10 mRNA] (PMID 36329302)
- Digoxin inhibits the reaction [Ethinyl Estradiol results in increased expression of CXCL10 protein] (PMID 36329302)
- Digoxin inhibits the reaction [Ethinyl Estradiol results in increased expression of CXCL9 mRNA] (PMID 36329302)
- Digoxin inhibits the reaction [Ethinyl Estradiol results in increased expression of CXCL9 protein] (PMID 36329302)
- Digoxin inhibits the reaction [Ethinyl Estradiol results in increased expression of CXCR3 mRNA] (PMID 36329302)
- Digoxin inhibits the reaction [Ethinyl Estradiol results in increased expression of CXCR3 protein] (PMID 36329302)
- Digoxin inhibits the reaction [Ethinyl Estradiol results in increased expression of EGR1 mRNA] (PMID 36329302)
- Digoxin inhibits the reaction [Ethinyl Estradiol results in increased expression of EGR1 protein] (PMID 36329302)
- Digoxin inhibits the reaction [Ethinyl Estradiol results in decreased expression of FXR mRNA] (PMID 36329302)
- Digoxin inhibits the reaction [Ethinyl Estradiol results in increased secretion of GOT1 protein] (PMID 36329302)
- Digoxin inhibits the reaction [Ethinyl Estradiol results in increased secretion of GPT protein] (PMID 36329302)
- Digoxin inhibits the reaction [Ethinyl Estradiol results in increased expression of ICAM1 mRNA] (PMID 36329302)
- Digoxin inhibits the reaction [[Tetradecanoylphorbol Acetate co-treated with Ionomycin] results in increased expression of IL17A mRNA] (PMID 22292739)
- Digoxin inhibits the reaction [[Tetradecanoylphorbol Acetate co-treated with Ionomycin] results in increased expression of IL17A protein] (PMID 22292739)
- Digoxin inhibits the reaction [[Tetradecanoylphorbol Acetate co-treated with Ionomycin] results in increased expression of IL23R mRNA] (PMID 22292739)
- NOS3 protein results in decreased susceptibility to Digoxin (PMID 11761419)
- Digoxin inhibits the reaction [Ethinyl Estradiol results in increased expression of RORC mRNA] (PMID 36329302)
- Digoxin inhibits the reaction [Ethinyl Estradiol results in increased expression of RORC protein] (PMID 36329302)
- Digoxin inhibits the reaction [SLCO1A4 protein results in increased uptake of epyrifenacil metabolite] (PMID 34619012)
- Elacridar affects the reaction [SLCO1A4 protein affects the transport of Digoxin] (PMID 19833843)
- SLCO1A4 protein affects the transport of Digoxin (PMID 19833843)
- Digoxin inhibits the reaction [Ethinyl Estradiol results in decreased expression of SLCO1B2 mRNA] (PMID 36329302)

Effects on cell and tissue processes:
- Digoxin results in decreased cell differentiation, in T-Lymphocytes (PMID 21441909)
- RORC protein affects the reaction [Digoxin results in decreased cell differentiation], in T-Lymphocytes (PMID 21441909)
- Digoxin results in increased positive regulation of cell death, in Myocytes, Cardiac, Cells, Cultured (PMID 25479353)
